# ATP1A3
Organism: Homo sapiens
Protein name: Sodium/potassium-transporting ATPase subunit alpha-3

Ligands in cell-cell communication lists:
1. AGRN (Agrin): listed by Baccin 2019 (via LIANA), CellTalkDB, ConnectomeDB2025, EMBRACE (via LIANA), LIANA consensus, LRdb, NicheNet v2, OmniPath ligrecextra, Ramilowski 2015, connectomeDB2020, iTALK; secreted ligand; inferred from the human pair; literature supported; PMID 26198319, 32196115, 16630822